Drug: Trenbolone (INN)
KEGG drug D08627

Properties
* Formula: C18H22O2
* Exact mass: 270.1620
* Mol weight: 270.37

Efficacy
* Anabolic

Targets
* NR3C4 (AR)

Class
* Hormonal agent
* DG01590  Androgen receptor agonist
* DG01605  Anabolic steroid

Classification
* Drug groups > Hormonal agent > DG01590  Androgen receptor agonist > DG01605  Anabolic steroid > DG01631  Trenbolone
* Target-based classification of drugs > Nuclear receptors > Estrogen like receptors > 3-Ketosteroid receptor > NR3C4 (AR)

Comment
* Same as: C14261
* Chemical structure group: DG01631

Cross-references
* CAS: 10161-33-8
* PubChem: 96025311
* ChEBI: 35018
* LigandBox: D08627
* NIKKAJI: J8.986I
